Organism: Rattus norvegicus
Source: PhosphoSitePlus regulatory sites

Modified sites with a known effect (2):
- Y67 phosphorylation: VKRNNAKyRRIQTLI | function: activity, inhibited | note: inhibition of  K(+) current via reducing open probability. | PMID 15304482
- Y349 phosphorylation: IQAAWRYyATNPNRL | function: activity, inhibited | note: inhibition of  K(+) current via reducing open probability. | PMID 15304482

Protein: Kcnq3 (potassium voltage-gated channel subfamily Q member 3)
Protein type: Channel, potassium; Membrane protein, integral; Membrane protein, multi-pass
UniProt: O88944-2
